CRIP3 (Homo sapiens): relations recorded in Comparative Toxicogenomics Database
Pathway Commons computed the links between genes from records about chemicals. Many just mean that two genes share a chemical or a treatment in the cited papers.

CRIP3 has its expression controlled by NOG [PMID 27188386].
CRIP3 is affected by N(alpha)-methyl-L-tryptophan [PMID 31054353]; N-Nitrosopyrrolidine [PMID 32234424]; aflatoxin B1 [PMID 21641981, 22100608]; benzo[a]pyrene [PMID 27901495, 32234424]; bis(2-ethylhexyl) phthalate [PMID 31163220]; cisplatin [PMID 27392435]; copper(II) sulfate [PMID 19549813]; cyclosporin A [PMID 27989131]; dorsomorphin [PMID 27188386]; leflunomide [PMID 28988120]; paracetamol [PMID 29067470]; pentanal [PMID 26079696]; phenylmercury acetate [PMID 27188386]; propanal [PMID 26079696]; silicon dioxide [PMID 25895662]; sunitinib [PMID 31533062]; urethane [PMID 28818685]; valproic acid [PMID 25979313].